Variant: LTBP3 mutation
KEGG variant 4054v1, Homo sapiens
Type: Loss of function
Gene: LTBP3  latent-transforming growth factor beta-binding protein 3 isoform 1 precursor

Variations
* mutations; OmimVar: 602090

Networks
* TGFB signaling (nt06507)

Diseases
* Tooth agenesis (H00625)
* Geleophysic dysplasia (H00900)

References
* Yu M et al. Genetic analysis: Wnt and other pathways in nonsyndromic tooth agenesis. Oral Dis 25:646-651 (2019) PMID:29969831
